Pathway figure: Cytokine signaling pathways in brain preconditioning
Paper: Immune mechanisms in cerebral ischemic tolerance. Lidia Garcia-Bonilla, et al. Front Neurosci. 2014;8:44. PMC3940969, Figure 1
Text mining of the figure suggests these Homo sapiens genes: CCR2, TOLLIP, MYD88, TRAF6, TRADD, TRAF2, CCL2

Caption: Cytokine signaling pathways in brain preconditioning. Following preconditioning (PC), the increase in tumor necrosis factor (TNF)-α, interleukin (IL)-1β and IL-6 and chemokine (C-C motif) ligand 2 (CCL2) leads to the activation of inflammatory cascades and induction of gene expression such as inducible nitric oxide synthase (iNOS) and cyclooxygenase (COX)-2, mediators of delayed PC. IL-6/IL-6R activates Janus kinase (JAK)-signal transducer and activator of transcription (STAT) pathway. Phosphorylation and nuclear translocation of STAT induces iNOS and COX-2 up-regulation (Dawn et al., ). TNF-α activates TNF receptor 1(TNFR1)/Tumor necrosis factor receptor type 1-associated DEATH domain protein (TRADD)/TNF-α receptor–associated factor 2 (TRAF2) pathway (Hallenbeck, ; Pradillo et al., ). Furthermore, TNF-α activation promotes ceramide synthesis that also mediates TNFα-preconditioning (Liu et al., ; Ginis et al., ). The neutral sphingomyelinase domain (NSD) of TNFR1 recruits factor associated with neutral sphingomyelinase activation (FAN). FAN activates neutral sphingomyelinase (nSMase) in the outer leaflet of the plasma membrane to produce ceramide (Hallenbeck, ). IL-1R activates toll interacting protein (tollip)/myeloid differentiation primary response 88 (MyD88)-IL-1R-associated kinase (IRAK)/TRAF6 signaling. TRAF mediates the activation of inhibitor of κB kinase (IKK), which triggers the phosphorylation-induced proteasomal degradation of the IκB, NF-κB activation and subsequent iNOS and COX-2 expression. CCL2/CCR2 activation promotes phospholipase-C (PLC)- diacylglycerol (DAG)-protein kinase C (PKC) pathway that leads to extracellular signal-regulated kinases (ERK1/2) activation and ultimately causes NF-κB activation (Rehni and Singh, ). In addition, HIF-1-induced expression of CCL-2 confers cerebral ischemic tolerance (Stowe et al., ). COX-2-derived prostaglandin E2 (PGE2) (Horiguchi et al., ) and iNOS-derived nitric oxide (NO) (Cho et al., ) are molecular mediators of PC.
